cwn-2
Organism: Caenorhabditis elegans
Protein name: Protein Wnt-2

Receptors in cell-cell communication lists:
1. cam-1 (Tyrosine-protein kinase receptor cam-1): listed by Armingol 2022; Wnt signaling; secreted; Wnt to Wnt-Receptor (Antagonistic activity); literature supported
2. cfz-2 (Frizzled-2): listed by Armingol 2022; Wnt signaling; secreted; Wnt to Frizzled; literature supported
3. lin-17: listed by Armingol 2022; Wnt signaling; secreted; Wnt to Frizzled; literature supported
4. lin-18 (Inactive tyrosine-protein kinase RYK): listed by Armingol 2022; Wnt signaling; secreted; Wnt to Ryk/Derailed; literature supported
5. mig-1: listed by Armingol 2022; Wnt signaling; secreted; Wnt to Frizzled; literature supported
6. mom-5 (Protein mom-5): listed by Armingol 2022; Wnt signaling; secreted; Wnt to Frizzled; literature supported
7. vang-1: listed by Armingol 2022; Wnt signaling; secreted; Wnt to Complex with Frizzled (Antagonistic effect); literature supported